The signaling pathway of DDX41 in innate immunity
The emerging roles of the DDX41 protein in immunity and diseases. Yan Jiang, et al. Protein Cell. 2017 Feb;8(2):83-89. PMC5291771, F1

The signaling pathway of DDX41 in innate immunity. After infection, virus and bacteria release dsDNA or c-di-GMP to cells. DDX41 is then phosphorylated by BTK kinase at Y414 site and activated. The activated DDX41 can detect foreign PAMPs with DEAD domain, and then activate STING. Activated STING translocates from the endoplasmic reticulum (ER) to Golgi apparatus and interacts with TBK1 (Ouyang et al., ). The STING-TBK1 complex is required for the activation of TBK1 and the subsequent phosphorylation and nuclear translocation of IRF3, ultimately leading to expression of type I interferons. After immune response, DDX41 is ubiquitinated by Trim 21 at Lys9 and Lys115 sites, leading to degradation in proteasome

Text mining of the figure suggests these Homo sapiens genes: TRIM21, DDX41, BTK, TBK1, IRF3
